MNXR199631: glycosylceramidase

Reaction: flavonoid + D-glucose = a flavonoid beta-D-glucoside + H2O
Not balanced or not checked.
EC numbers: 3.2.1.62 (glycosylceramidase)

The same reaction in each source database:
- MetaCyc RXN-22900: a flavonoid beta-D-glucoside + H2O => a flavonoid + D-glucopyranose
